dihydroergocryptine
Type: synthetic organic

Targets:
- 5-HT2B receptor [HTR2B] (agonist, biased agonist; pKi 7.5; human; PMID 23519215)
- 5-HT7 receptor [Htr7] (antagonist; pKi 7.0; mouse; PMID 8394987)
- 5-HT7 receptor [Htr7] (antagonist; pKi 6.5; rat; PMID 8397408)